A KEGG ortholog group

[Reactions catalysed]
UDP-N-acetyl-D-glucosamine + di-trans,poly-cis-Undecaprenyl phosphate <=> UDP + beta-GlcNAc-P-undecaprenol (R12808)

[Pathways]
Teichoic acid biosynthesis (map00552)

[Functional classification]
KEGG Orthology (KO) > Brite Hierarchies > Protein families: metabolism > Glycosyltransferases
Glycosyltransferases > Polysaccharide > Bacterial polysaccharide (excluding LPS)
Glycosyltransferase reactions [br08203.html] > N-Acetylglucosaminyltransferase reactions

Name of this ortholog: lipoteichoic acid polyisoprenyl-phosphate beta-N-acetylglucosaminyltransferase
KEGG ortholog K25617
Symbol: csbB
EC: 2.4.-.-

[Genes in model organisms]
Bacillus subtilis subsp. subtilis 168: csbB

[Cross-references]
COG: COG0463
TC: 4.D.1.1
CAZy: GT2

[References]
Inoue H et al. A putative bactoprenol glycosyltransferase, CsbB, in Bacillus subtilis activates SigM in the absence of co-transcribed YfhO. Biochem Biophys Res Commun 436:6-11 (2013) PMID:23632331
